MMP1 (SGD:S000003984)
GO-CAM causal activity model. Organism: Saccharomyces cerevisiae S288C.

Annotated activities:
- MMP1 has S-methylmethionine transmembrane transporter activity [mutant phenotype: PMID 10497160]
- MMP1 acts in S-methylmethionine transport [mutant phenotype: PMID 10497160]
Other statements:
- MMP1 (located in cell periphery) [high throughput direct assay: PMID 26928762]
- MMP1 (located in plasma membrane) [mutant phenotype: PMID 10497160]